A lipid-related gene of Mus musculus (LIPID MAPS Proteome Database).

EC Number: 1.14.14.1
Catalytic Activity: RH + reduced flavoprotein + O(2) = ROH + oxidized flavoprotein + H(2)O.
Cofactor: Name=heme; Xref=ChEBI:CHEBI:30413; Evidence={ECO:0000250};
Function: Cytochromes P450 are a group of heme-thiolate monooxygenases. In liver microsomes, this enzyme is involved in an NADPH-dependent electron transport pathway. It oxidizes a variety of structurally unrelated compounds, including steroids, fatty acids, and xenobiotics.
Induction: P450 can be induced to high levels in liver and other tissues by various foreign compounds, including drugs, pesticides, and carcinogens.
Similarity: Belongs to the cytochrome P450 family. {ECO:0000305}.
Subcellular Location: Endoplasmic reticulum membrane; Peripheral membrane protein. Microsome membrane; Peripheral membrane protein.
KEGG pathways: Serotonergic synapse; Steroid hormone biosynthesis
Reactome pathways: Xenobiotics
GO function: aromatase activity (IEA); heme binding (IEA); iron ion binding (IEA)
GO component: endoplasmic reticulum (IEA); membrane (IEA)
Domains: Cytochrome P450; Cytochrome P450, E-class, group I; Cytochrome P450, E-class, group I, CYP2D-like; Cytochrome P450, conserved site

This is Cyp2d10, cytochrome P450, family 2, subfamily d, polypeptide 10 (Mus musculus).